Caption: (A) Construction of an ntrX::kan insertion-deletion mutant in N. gonorrhoeae strain 1291, using a nonpolar promoterless kanamycin resistance cassette as detailed in Materials and Methods. The ntrY gene is upstream of ntrX. No polar effects are expected on the gene downstream of ntrX, dprA, as there is a large intergenic region of >80 bp between these two genes. The dprA gene is annotated as DNA processing chain A (NGO1865) in the FA1090 genome. (B) Summary of the N. gonorrhoeae respiratory chain. A number of different substrates can be used to provide reducing power to the electron transport chain, which transfers electrons from the ubiquinone-ubiquinol pool (UQ pool) to cytochrome c (cyt c) via the cytochrome bc1 complex. Electrons are then transferred to a number of final electron acceptors—oxygen (cytochrome cbb3 oxidase [Cco]), hydrogen peroxide (cytochrome c peroxidase [CCP])—or to nitrite and then nitric oxide (nitrite reductase [AniA] and nitric oxide reductase [NorB], respectively). The latter two enzymes comprise the partial denitrification pathway present in the gonococcus. NorB takes electrons directly from the UQ pool and is only energy conserving if used in tandem with the Nuo NADH dehydrogenase. All four terminal reductases (Cco, CCP, AniA, and NorB) are downregulated in the Ng-ntrX mutant.
Paper: Characterization of an ntrX Mutant of Neisseria gonorrhoeae Reveals a Response Regulator That Controls Expression of Respiratory Enzymes in Oxidase-Positive Proteobacteria. John M. Atack, et al. J Bacteriol. 2013 Jun;195(11):2632-2641. PMC3676050, F1
Pathway figure: Construction of an ntrX::kan insertion-deletion mutant in N
